EAPP (E2F associated phosphoprotein)
Homo sapiens, OmniPath curated transcription factor targets

Targets, with the resources that list them (4):
- MAOB (monoamine oxidase B): TRRUST; PMID 20980443
- CDKN1A (cyclin dependent kinase inhibitor 1A): TRRUST; PMID 21258403
- CDKN2A (cyclin dependent kinase inhibitor 2A): TRRUST; PMID 15716352
- ABCB1 (ATP binding cassette subfamily B member 1): TRRUST; PMID 23542036
